Pathway: IMP biosynthesis via de novo pathway
Organism: Burkholderia orbicola (strain MC0-3)

Class: Purine metabolism

Sub-pathway: 5-amino-1-(5-phospho-D-ribosyl)imidazole from N(2)-formyl-N(1)-(5-phospho-D-ribosyl)glycinamide
Step 2 of 2: Phosphoribosylformylglycinamidine cyclo-ligase, gene purM (Bcenmc03_0730), UniProt B1JW28, EC 6.3.3.1
  2-formamido-N(1)-(5-O-phospho-beta-D-ribosyl)acetamidine + ATP = 5-amino-1-(5-phospho-beta-D-ribosyl)imidazole + ADP + phosphate + H(+) [RHEA:23032]
  Location: Cytoplasm
  Evidence for the pathway: by sequence model

Sub-pathway: 5-formamido-1-(5-phospho-D-ribosyl)imidazole-4-carboxamide from 5-amino-1-(5-phospho-D-ribosyl)imidazole-4-carboxamide (10-formyl THF route)
Step 1 of 1: Bifunctional purine biosynthesis protein PurH, gene purH (Bcenmc03_0658), UniProt B1JVV6, EC 2.1.2.3, 3.5.4.10
  (6R)-10-formyltetrahydrofolate + 5-amino-1-(5-phospho-beta-D-ribosyl)imidazole-4-carboxamide = 5-formamido-1-(5-phospho-D-ribosyl)imidazole-4-carboxamide + (6S)-5,6,7,8-tetrahydrofolate [RHEA:22192]
  IMP + H2O = 5-formamido-1-(5-phospho-D-ribosyl)imidazole-4-carboxamide [RHEA:18445]
  Evidence for the pathway: by sequence model

Sub-pathway: IMP from 5-formamido-1-(5-phospho-D-ribosyl)imidazole-4-carboxamide
Step 1 of 1: Bifunctional purine biosynthesis protein PurH, gene purH (Bcenmc03_0658), UniProt B1JVV6, EC 2.1.2.3, 3.5.4.10
  (6R)-10-formyltetrahydrofolate + 5-amino-1-(5-phospho-beta-D-ribosyl)imidazole-4-carboxamide = 5-formamido-1-(5-phospho-D-ribosyl)imidazole-4-carboxamide + (6S)-5,6,7,8-tetrahydrofolate [RHEA:22192]
  IMP + H2O = 5-formamido-1-(5-phospho-D-ribosyl)imidazole-4-carboxamide [RHEA:18445]
  Evidence for the pathway: by sequence model
